AMP biosynthesis via de novo pathway in Methanothermobacter thermautotrophicus (strain ATCC 29096 / DSM 1053 / JCM 10044 / NBRC 100330 / Delta H) (Methanobacterium thermoautotrophicum)

Class: Purine metabolism

Sub-pathway: AMP from IMP
Step 1 of 2: Adenylosuccinate synthetase, gene purA (MTH_615), UniProt O26712, EC 6.3.4.4
  IMP + L-aspartate + GTP = N(6)-(1,2-dicarboxyethyl)-AMP + GDP + phosphate + 2 H(+) [RHEA:15753]
  Cofactors: Mg(2+)
  Location: Cytoplasm
  Evidence for the pathway: by sequence model
Step 2 of 2: Adenylosuccinate lyase, gene purB (MTH_1537), UniProt O27580, EC 4.3.2.2
  N(6)-(1,2-dicarboxyethyl)-AMP => fumarate + AMP [RHEA:16853]
  (2S)-2-[5-amino-1-(5-phospho-beta-D-ribosyl)imidazole-4-carboxamido]succinate => 5-amino-1-(5-phospho-beta-D-ribosyl)imidazole-4-carboxamide + fumarate [RHEA:23920]
